# Straboviridae anaerobic ribonucleoside-triphosphate reductase
KEGG ortholog K26032
Symbol: nrdD
EC: 1.1.98.6

Functional classification
- KEGG Orthology (KO) > Brite Hierarchies > Viral protein families > Viral proteins
- Enzymes > 1. Oxidoreductases > 1.1  Acting on the CH-OH group of donors > 1.1.98  With other, known, physiological acceptors > 1.1.98.6  ribonucleoside-triphosphate reductase (formate)
- Viral proteins > dsDNA viruses (phages) > Escherichia phage

Cross-references
- GO: 0008998

References
- Young P et al. Intron-containing T4 bacteriophage gene sunY encodes an anaerobic ribonucleotide reductase. J Biol Chem 269:20229-32 (1994) PMID:8051113
